Automatic matches of the figure's words to Homo sapiens gene names (unchecked): MTOR, PTEN, PPA2, CD28, CD80, CD86

Caption: Schematic diagram of the molecular actions of CTLA-4 and PD-1 on inhibiting T cell function. TCR binds to the antigen peptide presented by HLA class I and class II molecules to initiate cellular signaling. CD80 and CD86 expressed on antigen-presenting cells interact with CD28 on T cells, inducing the activation of the PI3K-Akt-mTOR pathway, which co-operates with the TCR signaling to activate the downstream Ras/MEK/Erk pathway for the full activation of T cells. a Once TCR signaling is initiated, intracellular CTLA-4 translocates to the cell surface and competes with CD28 for binding to CD80 and CD86; phosphorylated CTLA-4 also recruits and activates phosphatases PP2A and SHP-2, which dephosphorylates PTEN and subsequently inactivates PI3K/Akt/mTOR signaling. b TCR signaling induces the upregulation of PD-1. The interaction of PD-1 with its ligands leads to the phosphorylation of PD-1, which recruits and activates SHP-2. Similar to the scenario for CTLA-4, PTEN is activated, and PI3K/Akt/mTOR signaling is inhibited. In addition, the activation of PD-1 impairs the activity of the Ras/MEK/Erk pathway
Paper: Cancer immune checkpoint blockade therapy and its associated autoimmune cardiotoxicity. Jiu-cheng Zhang, et al. Acta Pharmacol Sin. 2018 Nov;39(11):1693-1698. PMC6289335, Fig. 1
Pathway figure: Molecular actions of CTLA-4 and PD-1 on inhibiting T cell function
